ic_1306: Histidine Metabolism
Organism: Escherichia coli CFT073
10 reactions and 9 genes.

1. Phosphoribosylpyrophosphate synthetase, EC 2.7.6.1
   ATP + Alpha-D-Ribose 5-phosphate ⇌ AMP + H+ + 5-Phospho-alpha-D-ribose 1-diphosphate  (cytosol)
   Genes: C_RS07775

2. ATP phosphoribosyltransferase, EC 2.4.2.17
   ATP + 5-Phospho-alpha-D-ribose 1-diphosphate → Diphosphate + 1-(5-Phosphoribosyl)-ATP  (cytosol)
   Genes: C_RS12080

3. Phosphoribosyl-ATP pyrophosphatase, EC 3.6.1.31
   H2O + 1-(5-Phosphoribosyl)-ATP → H+ + Diphosphate + 1-(5-Phosphoribosyl)-AMP  (cytosol)
   Genes: C_RS12115

4. Phosphoribosyl-AMP cyclohydrolase, EC 3.5.4.19
   H2O + 1-(5-Phosphoribosyl)-AMP → 1-(5-Phosphoribosyl)-5-[(5-phosphoribosylamino)methylideneamino]imidazole-4-carboxamide  (cytosol)
   Genes: C_RS12115

5. 1-(5-phosphoribosyl)-5-[(5-phosphoribosylamino)methylideneamino)imidazole-4-carboxamide isomerase, EC 5.3.1.16
   1-(5-Phosphoribosyl)-5-[(5-phosphoribosylamino)methylideneamino]imidazole-4-carboxamide ⇌ 5-[(5-phospho-1-deoxyribulos-1-ylamino)methylideneamino]-1-(5-phosphoribosyl)imidazole-4-carboxamide  (cytosol)
   Genes: C_RS12105

6. Imidazole-glycerol-3-phosphate synthase, EC 4.1.3.-, 2.4.2.-
   L-Glutamine + 5-[(5-phospho-1-deoxyribulos-1-ylamino)methylideneamino]-1-(5-phosphoribosyl)imidazole-4-carboxamide → 5-Amino-1-(5-Phospho-D-ribosyl)imidazole-4-carboxamide + D-erythro-1-(Imidazol-4-yl)glycerol 3-phosphate + L-Glutamate + H+  (cytosol)
   Genes: C_RS12100 and C_RS12110

7. Imidazoleglycerol-phosphate dehydratase, EC 4.2.1.19
   D-erythro-1-(Imidazol-4-yl)glycerol 3-phosphate → H2O + 3-(Imidazol-4-yl)-2-oxopropyl phosphate  (cytosol)
   Genes: C_RS12095

8. Histidinol-phosphate transaminase, EC 2.6.1.9
   L-Glutamate + 3-(Imidazol-4-yl)-2-oxopropyl phosphate → 2-Oxoglutarate + L-Histidinol phosphate  (cytosol)
   Genes: C_RS12090

9. Histidinol-phosphatase, EC 3.1.3.15
   H2O + L-Histidinol phosphate → L-Histidinol + Phosphate  (cytosol)
   Genes: C_RS12095

10. Histidinol dehydrogenase, EC 1.1.1.23
   H2O + L-Histidinol + 2 NAD+ → 3 H+ + L-Histidine + 2 NADH  (cytosol)
   Genes: C_RS12085

Genes: C_RS12080, C_RS12085, C_RS12095, C_RS12090, C_RS12100, C_RS12110, C_RS12115, C_RS12105, C_RS07775